Reaction: 3-[(1-carboxyvinyl)-oxy]benzoate (MNXM145735) + H2O (WATER) = chorismate (MNXM337)
Mass and charge balanced.
Compounds:
- 3-[(1-carboxyvinyl)-oxy]benzoate (MNXM145735; chebi:76981), C10H6O5, charge -2, SMILES C=C(OC1=CC=CC(C(=O)[O-])=C1)C(=O)[O-]
- H2O (WATER; mnx:WATER), H2O, charge 0, SMILES [H]O[H]
- chorismate (MNXM337; chebi:29748), C10H8O6, charge -2, SMILES C=C(O[C@@H]1C=C(C(=O)[O-])C=C[C@H]1O)C(=O)[O-]

The same reaction in each source database:
- KEGG: Chorismate <=> 3-[(1-Carboxyvinyl)oxy]benzoate + H2O
- MetaCyc: chorismate => 3-[(1-carboxyvinyl)oxy]benzoate + H2O
- Rhea: chorismate = 3-[(1-carboxyvinyl)-oxy]benzoate + H2O
- ModelSEED: Chorismate = H2O + 3-[(1-Carboxyvinyl)oxy]benzoate
- VMH: chorismate => Water + 3-[(1-Carboxyvinyl)oxy]benzoate

Names: chorismate hydro-lyase (3-[(1-carboxyvinyl)oxy]benzoate-forming); chorismate dehydratase
EC numbers: 4.2.1.151 (chorismate dehydratase)
Source identifiers: KEGG R10666, MetaCyc RXN-12345, Rhea 40051, ModelSEED rxn40410, VMH CHDHR
MetaNetX MNXR113987
